Relations of Homo sapiens SSH2 in HumanCyc, through Pathway Commons
Pathway Commons derived these pairs by rule from the database's reactions. Any PMIDs belong to those reactions, and may not test the pair.

SSH2 catalyses a step that precedes the step catalysed by GALNT1 [PMID 7592619, 8690719]; GALNT10; GALNT11; GALNT12; GALNT13; GALNT14; GALNT15; GALNT16; GALNT17; GALNT18; GALNT2; GALNT3; GALNT4; GALNT5; GALNT6; GALNT7; GALNT8; GALNT9; GALNTL6; OGT [PMID 2137449]; SELENOO [PMID 30270044]; TPST1 [PMID 9501187]; TPST2.